# T-box(Tyr) regulon

Organism: Geobacillus kaustophilus HTA426
Source: RegPrecise 3
Regulator type: RNA regulatory element
Size: 1 genes in 1 operons
Method: comparative genomics reconstruction; positions are relative to the first gene's start codon

Regulated operons:
- tyrS. Element: TGAGAAAGCGATGAT... at -276 (score 138.8). Genes: tyrS (GK2803): Tyrosyl-tRNA synthetase (EC 6.1.1.1).

Biological process: Amino acid metabolism
Effector: Tyr-tRNA
Regulator family: RF00230
Regulog: T-box(Tyr) - Bacillales
